MNXR202668: reaction in the MetaNetX namespace

Reaction: (2S)-2-hydroxy-2-methylhexanenitrile = hexan-2-one + hydrogen cyanide
Mass and charge balanced.
Compounds:
- (2S)-2-hydroxy-2-methylhexanenitrile (MNXM1379832; chebi:197345), C7H13NO, charge 0, SMILES CCCC[C@](C)(O)C#N
- hexan-2-one (MNXM35398; chebi:89206), C6H12O, charge 0, SMILES CCCCC(C)=O
- hydrogen cyanide (MNXM727657; chebi:18407), CHN, charge 0, SMILES [H]C#N

The same reaction in each source database:
- Rhea 77479: hexan-2-one + hydrogen cyanide = (2S)-2-hydroxy-2-methylhexanenitrile
